Reaction: 2,4-Dichloro-cis,cis-muconate <=> trans-2-Chloro-4-carboxymethylenebut-2-en-1,4-olide + Hydrochloric acid
KEGG reaction R05393

[Equation]
2,4-Dichloro-cis,cis-muconate <=> trans-2-Chloro-4-carboxymethylenebut-2-en-1,4-olide + Hydrochloric acid

[Compounds]
- Hydrochloric acid (C01327, HCl)
- 2,4-Dichloro-cis,cis-muconate (C03918, C6H4Cl2O4)
- trans-2-Chloro-4-carboxymethylenebut-2-en-1,4-olide (C04729, C6H3ClO4)

[Substrate-product pairs]
- 2,4-Dichloro-cis,cis-muconate / trans-2-Chloro-4-carboxymethylenebut-2-en-1,4-olide (RC01357)

[Pathways]
- Chlorocyclohexane and chlorobenzene degradation (map00361)
- Microbial metabolism in diverse environments (map01120)

[Enzymes]
- dichloromuconate cycloisomerase (EC 5.5.1.11)
